Naalad2 (MGI:MGI:1919810)
Organism: Mus musculus
Type: Gene Ontology causal activity model

Annotated activities:
- Naalad2 has N-formylglutamate deformylase activity; occurs in testis [direct assay: PMID 21908619]
- Naalad2 has carboxypeptidase activity; occurs in testis [direct assay: PMID 21908619]
- Naalad2 acts causally upstream of or within proteolysis (occurs in testis) [direct assay: PMID 21908619]
- Naalad2 acts input beta-citrylglutamate(4-); part of catabolic process (primary input beta-citrylglutamate(4-)) [direct assay: PMID 21908619]
- Naalad2 has peptidase activity; input Ac-Asp-Glu(3-); part of catabolic process (primary input Ac-Asp-Glu(3-)) [direct assay: PMID 15086519, PMID 21908619]
Other statements:
- Naalad2 (located in membrane (part of testis)) [direct assay: PMID 21908619]